Nanog (Nanog homeobox)
Mus musculus, TRRUST v2

Content: regulatory links found by sentence-based text mining and checked by hand

Activated targets (10):
- Bglap2 (bone gamma-carboxyglutamate protein 2): PMID 22585661
- Eras (ES cell-expressed Ras): PMID 19366700
- Esrrb (estrogen related receptor, beta): PMID 23040477
- Idh1 (isocitrate dehydrogenase 1 (NADP+), soluble): PMID 22585661
- Lin28a (lin-28 homolog A): PMID 25240402
- Mir290a (microRNA 290a): PMID 25240402
- Mir295 (microRNA 295): PMID 25240402
- Snai1 (snail family zinc finger 1): PMID 25240402
- Zfp42 (zinc finger protein 42): PMID 16714766
- Zfp57 (zinc finger protein 57): PMID 25445595

Repressed targets (4):
- Xist (inactive X specific transcripts): PMID 21085182
- Dkk1 (dickkopf WNT signaling pathway inhibitor 1): PMID 25199832
- Gata6 (GATA binding protein 6): PMID 17615266
- Nfkb1 (nuclear factor of kappa light polypeptide gene enhancer in B cells 1, p105): PMID 20684313

Targets, direction not stated (6):
- Bmi1 (Bmi1 proto-oncogene, polycomb ring finger): PMID 23708658
- Cdx2 (caudal type homeobox 2): PMID 19564890
- Mir302a (microRNA 302a): PMID 24040406
- Nr0b1 (nuclear receptor subfamily 0, group B, member 1): PMID 20937355
- Tcf3 (transcription factor 3): PMID 18177668
- Zfp819 (zinc finger protein 819): PMID 23954693
